TRHDE-AS1 (Homo sapiens): relations recorded in Comparative Toxicogenomics Database

TRHDE-AS1 is affected by 2,2',5,5'-tetrachlorobiphenyl [PMID 36804509]; 2-palmitoylglycerol [PMID 37199045]; aflatoxin B1 [PMID 27153756]; benzo[a]pyrene [PMID 27901495, 32234424]; bisphenol A [PMID 31715268]; carbamazepine [PMID 25979313]; nickel atom [PMID 24768652, 25583101]; propofol [PMID 35238236]; sodium arsenite [PMID 29301061]; valproic acid [PMID 25979313]; vorinostat [PMID 27188386]; zoledronic acid [PMID 24714768].